Trp_leader regulon
Vibrio cholerae O1 biovar eltor str. N16961, RegPrecise 3

Biological process: Tryptophan biosynthesis
Regulator family: RF00513
Regulog: Trp_leader - Vibrionales
Regulator type: RNA regulatory element
Size: 6 genes in 1 operons
Method: comparative genomics reconstruction; positions are relative to the first gene's start codon

Regulated operons:
Operon trpE-trpG-trpD-trpC-trpB-trpA
  Element: ACTGGCTTGGTGGCG... at -188 (score 77.1)
  trpE (VC1174): Anthranilate synthase, aminase component (EC 4.1.3.27)
  trpG (VC1173): Anthranilate synthase, amidotransferase component (EC 4.1.3.27)
  trpD (VC1172): Anthranilate phosphoribosyltransferase (EC 2.4.2.18)
  trpC (VC1171): Indole-3-glycerol phosphate synthase (EC 4.1.1.48) / Phosphoribosylanthranilate isomerase (EC 5.3.1.24)
  trpB (VC1170): Tryptophan synthase beta chain (EC 4.2.1.20)
  trpA (VC1169): Tryptophan synthase alpha chain (EC 4.2.1.20)
